# HPD deficiency in tyrosine degradation
KEGG network element N00710, Homo sapiens
Type: Variant

Definition
Tyr -- TAT >> HPD*

Steps
1) Tyr (L-Tyrosine) is processed by TAT.
2) The mutant HPD* fails to act on the product of TAT.

Variants
* 3242v1 (HPD*)  HPD deficiency

Metabolites
* L-Tyrosine (C00082)

Genes
* TAT; tyrosine aminotransferase (GeneID 6898)
* HPD; 4-hydroxyphenylpyruvate dioxygenase (GeneID 3242)

Network maps
* Phenylalanine and tyrosine metabolism (nt06016)

Diseases
* Tyrosinemia (H00165)

References
* Ruetschi U et al. Mutations in the 4-hydroxyphenylpyruvate dioxygenase gene (HPD) in patients with tyrosinemia type III. Hum Genet 106:654-62 (2000) PMID:10942115
